Organism: Escherichia coli K-12 MG1655
EC: 1.13.11.29
General function: cellular aromatic compound metabolic process
Specific function: In vitro, opens the cyclic ring of dihydroxy-phenylalanine (DOPA) between carbons 4 and 5, thus producing an unstable seco-DOPA that rearranges nonenzymatically to betalamic acid. The physiological substrate is unknown.

Gene Ontology:
Function: cellular aromatic compound metabolic process; cytoplasm; ferrous iron binding; stizolobate synthase activity; zinc ion binding

Protein: 4,5-DOPA dioxygenase extradiol (ygiD, b3039, UniProt P24197)